MNXR106278: Mitochondrial Carrier (MC)

Reaction: PMF [side 1] + L-lysine [side 2] + L-citrulline [side 1] = PMF [side 2] + L-lysine [side 1] + L-citrulline [side 2]
Mass and charge balanced. Transport between compartments.
EC numbers: 2.A.29.19.1

The same reaction in each source database:
- BiGG r2398 (Mitochondrial Carrier (MC)): L-Lysine [cytosol] + H+ [mitochondrion] + L-Citrulline [mitochondrion] = L-Citrulline [cytosol] + H+ [cytosol] + L-Lysine [mitochondrion]
